Pathway figure: Proposed PIM biosynthetic pathway in mycobacteria
Paper: Molecular ruler mechanism and interfacial catalysis of the integral membrane acyltransferase PatA. Itxaso Anso, et al. Sci Adv. 2021 Oct;7(42):eabj4565. PMC8519569, F1

Caption: (A) The PIM biosynthetic pathway in mycobacteria. According to the currently accepted model, the mannosylation steps of the PIM derivatives start in the cytosolic face of the IM with the consecutive mannosylation of PI, catalyzed by PimA and PimB to form PIM2. PIMs are further acylated by PatA and by a not yet identified acyltransferase, to form Ac1PIM2 and Ac2PIM2, at the cytosolic face of the IM, respectively. It is worth noting that the inner leaflet of the inner mycobacterial membrane is likely composed nearly entirely of Ac2PIM2 (). Although Ac1PIM2/Ac2PIM2 and Ac1PIM6/Ac2PIM6 are the most abundant forms of PIMs in M. bovis BCG, M. tuberculosis H37Rv, and M. smegmatis 607, all forms of PIM2 could eventually translocate to the outer leaflet of the IM by an unknown mechanism, which could involve the action of a flippase. PimE (Rv1159), an integral membrane glycosyltransferase family C (GT-C) enzyme that use polyprenyl-linked sugars as donors, is involved in the biosynthesis of higher-order PIMs in the periplasmic phase of the IM (). Other mannosyltransferases involved in the biosynthesis of polar PIMs remain to be identified. (B) Specifically, PatA catalyzes the transfer of a palmitoyl moiety from palmitoyl-CoA to the 6-position of the mannose ring linked to 2-position of myo-inositol in PIM1 and PIM2.
